MNXR190279: AMP deaminase

Reaction: IMP (MNXM1101868) + NH4(+) (MNXM729302) = H(+) (MNXM1) + AMP (MNXM728294) + H2O (WATER)
Mass and charge balanced.
EC numbers: 3.5.4.17 (adenosine-phosphate deaminase); 3.5.4.6 (AMP deaminase)

The same reaction in each source database:
- BiGG AMPD2 (AMP deaminase): IMP C10H11N4O8P + Ammonia = AMP C10H12N5O7P + H2O H2O
- BiGG AMPDA (Adenosine monophosphate deaminase): IMP C10H11N4O8P + Ammonium = AMP C10H12N5O7P + H+ + H2O H2O
- BiGG AMPDg (Adenosine monophosphate deaminase): Ammonia + IMP C10H11N4O8P = AMP C10H12N5O7P + H2O H2O
- KEGG R00181 (AMP aminohydrolase): AMP + H2O <=> IMP + Ammonia
- MetaCyc AMP-DEAMINASE-RXN: H+ + AMP + H2O => IMP + ammonium
- Rhea 14777: AMP + H2O + H(+) = IMP + NH4(+)
- SABIO-RK 135: H2O + AMP = NH3 + IMP
- ModelSEED rxn00130 (AMP aminohydrolase; AMP deaminase; Adenosine monophosphate deaminase; R00181; adenine nucleotide deaminase; adenosine (phosphate) deaminase; adenosine-phosphate aminohydrolase; adenosine-phosphate deaminase; adenylate deaminase): H2O + AMP + H+ = NH3 + IMP
- ModelSEED rxn30350 (Adenosine monophosphate deaminase; AMP aminohydrolase; AMP deaminase; AMPDA; adenine nucleotide deaminase; adenosine (phosphate) deaminase; adenosine-phosphate aminohydrolase; adenosine-phosphate deaminase; adenylate deaminase): H2O + AMP + H+ = NH3 + IMP
- ModelSEED rxn32247 (AMP deaminase; AMP aminohydrolase; Adenosine monophosphate deaminase; adenine nucleotide deaminase; adenosine (phosphate) deaminase; adenosine-phosphate aminohydrolase; adenosine-phosphate deaminase; adenylate deaminase; rxn173_x): H2O + AMP + H+ = NH3 + IMP
- ModelSEED rxn32251 (AMP deaminase; AMP aminohydrolase; Adenosine monophosphate deaminase; adenine nucleotide deaminase; adenosine (phosphate) deaminase; adenosine-phosphate aminohydrolase; adenosine-phosphate deaminase; adenylate deaminase; rxn173_g): H2O + AMP + H+ = NH3 + IMP
- VMH AMPDA: Water + h + AMP => Ammonium + IMP
